A human disease entry

## Genes
* SCN8A (sodium voltage-gated channel alpha subunit 8)

## Pathways
* IGSF CAM signaling (hsa04517)

## Networks
* IgSF CAM signaling (nt06546)

This disease is Cognitive impairment with or without cerebellar ataxia.
KEGG disease H02980
Category: Nervous system disease

Cognitive impairment with or without cerebellar ataxia (CIAT) is a rare genetic neurological disorder characterized by motor and cognitive deficits of variable expressivity. This disease is caused by mutations of the SCN8A gene, which encodes the voltage-gated sodium channel Nav1.6.

## Classification
* Human diseases in ICD-11 classification > 08 Diseases of the nervous system > Disorders with neurocognitive impairment as a major feature > 8A2Y  Other specified disorders with neurocognitive impairment as a major feature
* Pathway-based classification of diseases > Cellular processes > nt06546  IgSF CAM signaling

## Cross-references
* ICD-11: 8A2Y
* OMIM: 614306

## References
* Wagnon JL et al. Loss-of-function variants of SCN8A in intellectual disability without seizures. Neurol Genet 3:e170 (2017) doi:10.1212/NXG.0000000000000170
* Trudeau MM et al. Heterozygosity for a protein truncation mutation of sodium channel SCN8A in a patient with cerebellar atrophy, ataxia, and mental retardation. J Med Genet 43:527-30 (2006) doi:10.1136/jmg.2005.035667
